Cangrelor Drug Metabolism (SMP0130895, PW132563)

Organism: Homo sapiens
Category: Metabolite Pathway / Metabolic

Summary
Cangrelor is a drug that is not metabolized by the human body as determined by current research and biotransformer analysis. Cangrelor passes through the liver and is then excreted from the body mainly through the kidney.

Proteins
Solute carrier organic anion transporter family member 1B1 (SLCO1B1, Q9Y6L6)

Compounds and other labels in the diagram
Cangrelor; Liver

References
PMID 29126136, PMID 10358072, PMID 10601278, PMID 10644574